Relations of Homo sapiens LRRTM1 in Comparative Toxicogenomics Database, through Pathway Commons
Gene-to-gene relations here were derived automatically, often by joining two papers through a shared chemical. They need not mean that one gene acts on the other.

LRRTM1 has its expression controlled by NOG [PMID 27188386].
LRRTM1 is affected by CGP 52608 [PMID 28238834]; acrylamide [PMID 28959563, 32763439]; all-trans-retinoic acid [PMID 23724009]; arsenite(3-) [PMID 23974009]; belinostat [PMID 26272509, 27188386]; carbamazepine [PMID 25979313]; dorsomorphin [PMID 27188386]; panobinostat [PMID 26733615, 27188386]; sodium arsenite [PMID 29301061]; trichostatin A [PMID 24935251, 26272509]; triclosan [PMID 30510588]; valproic acid [PMID 24383497, 25979313]; vorinostat [PMID 26272509, 27188386].
LRRTM1 is in a complex with RORA.